A KEGG ortholog group

Functional classification
  KEGG Orthology (KO) > Brite Hierarchies > Protein families: signaling and cellular processes > Secretion system
  Secretion system > Type II secretion system > Competence-related DNA transformation transporter (DNA-T) core components

Name of this ortholog: competence protein ComGB
KEGG ortholog K02244
Symbol: comGB

Genes in model organisms
  Bacillus subtilis subsp. subtilis 168: comGB

Cross-references
  COG: COG1459
  TC: 3.A.14.1

References
  Albano M et al. Nucleotide sequence and genetic organization of the Bacillus subtilis comG operon. J Bacteriol 171:5386-404 (1989) PMID:2507524
  Chung YS and Dubnau D. All seven comG open reading frames are required for DNA binding during transformation of competent Bacillus subtilis. J Bacteriol 180:41-5 (1998) PMID:9422590
